Pathway figure: Post-Translational Modification of HMGB1 Disulfide Bonds in Stimulating and Inhibiting Inflammation
Paper: Post-Translational Modification of HMGB1 Disulfide Bonds in Stimulating and Inhibiting Inflammation. Ulf Andersson, et al. Cells. 2021 Dec;10(12):3323. PMC8699546, F3
Possible Homo sapiens genes, matched automatically to the figure's text: HMGB1, TIRAP, MYD88, TLR4

Caption: Disulfide HMGB1 binds to MD-2 and activates the TLR4 receptor complex via two separate intracellular signal pathways. Proinflammatory cytokines are formed when the adapter molecule TIRAP gets associated with toll-like receptor 4 and the myeloid differentiation factor 88 (MyD88) that activates the NF-κB signaling pathway. Interferon-β is produced when TRAM (TRIF-related adaptor molecule) associates with TRIF (TIR-domain-containing adapter-inducing interferon-β).
